FOLR2: pathway-derived functional interactions
Reactome functional interaction network. Organism: Homo sapiens.

FOLR2 is acted on by [catalysis] GPLD1.